Reaction: 3 H(+) (MNXM1) + 5-O-beta-D-mycaminosyltylactone (MNXM6932) + 3 O2 (MNXM735438) + 3 NADPH (MNXM738702) = 3 NADP(+) (MNXM5) + 5-O-beta-D-mycaminosyltylonolide (MNXM739498) + 4 H2O (WATER)
Mass and charge balanced.
Compounds:
- H(+) (MNXM1; mnx:PROTON), H, charge 1, SMILES [H+]
- 5-O-beta-D-mycaminosyltylactone (MNXM6932; chebi:76802), C31H54NO8, charge 1, SMILES CC[C@H]1C[C@@H](C)C(=O)/C=C/C(C)=C/[C@H](C)[C@@H](CC)OC(=O)C[C@@H](O)[C@H](C)[C@H]1O[C@@H]1O[C@H](C)[C@@H](O)[C@H]([NH+](C)C)[C@H]1O
- O2 (MNXM735438; chebi:15379), O2, charge 0, SMILES O=O
- NADPH (MNXM738702; chebi:57783), C21H26N7O17P3, charge -4, SMILES NC(=O)C1=CN([C@@H]2O[C@H](COP(=O)([O-])OP(=O)([O-])OC[C@H]3O[C@@H](N4C=NC5=C4N=CN=C5N)[C@H](OP(=O)([O-])[O-])[C@@H]3O)[C@@H](O)[C@H]2O)C=CC1
- NADP(+) (MNXM5; chebi:58349), C21H25N7O17P3, charge -3, SMILES NC(=O)C1=CC=C[N+]([C@@H]2O[C@H](COP(=O)([O-])OP(=O)([O-])OC[C@H]3O[C@@H](N4C=NC5=C4N=CN=C5N)[C@H](OP(=O)([O-])[O-])[C@@H]3O)[C@@H](O)[C@H]2O)=C1
- 5-O-beta-D-mycaminosyltylonolide (MNXM739498; chebi:76804), C31H52NO10, charge 1, SMILES CC[C@H]1OC(=O)C[C@@H](O)[C@H](C)[C@@H](O[C@@H]2O[C@H](C)[C@@H](O)[C@H]([NH+](C)C)[C@H]2O)[C@@H](CC=O)C[C@@H](C)C(=O)/C=C/C(C)=C/[C@@H]1CO
- H2O (WATER; mnx:WATER), H2O, charge 0, SMILES [H]O[H]

The same reaction in each source database:
- ModelSEED: 3 NADPH + 3 O2 + 3 H+ + 5-O-beta-D-Mycaminosyltylactone = 4 H2O + 3 NADP + 5-O-beta-D-Mycaminosyltylonolide

Names: R06449

Source identifiers: ModelSEED rxn15616
MetaNetX MNXR173492
